Chir 99021
Mus musculus, Comparative Toxicogenomics Database, MeSH C473711

Chir 99021 results in decreased expression of mRNA:
- Acadvl, Nrf1, Ppara, Ppard (PMID 29883716)
- Acan, Sox9 (PMID 32220932)
- Fbxo32 (PMID 21832246)

Chir 99021 results in increased expression of mRNA:
- Bglap, Runx2, Sp7 (PMID 32220932)
- Esrra, Perm1, Ppargc1a (PMID 29883716)

Chir 99021 affects the localization of protein:
- Ctnnb1, Sp7 (PMID 32220932)

Chir 99021 results in decreased activity of protein:
- Gsk3b (PMID 30165626)

Chir 99021 results in increased expression of protein:
- Ppargc1a (PMID 29883716)

Interactions in context:
- Chir 99021 inhibits the reaction [Lithium deficiency results in increased secretion of CCL3 protein] (PMID 40770094)
- Chir 99021 inhibits the reaction [Lithium deficiency results in increased secretion of CCL4 protein] (PMID 40770094)
- Chir 99021 inhibits the reaction [Lithium deficiency results in increased secretion of CCL5 protein] (PMID 40770094)
- Chir 99021 inhibits the reaction [Lithium deficiency results in increased secretion of CSF3 protein] (PMID 40770094)
- Chir 99021 inhibits the reaction [Lithium deficiency results in increased secretion of CXCL2 protein] (PMID 40770094)
- Chir 99021 promotes the reaction [GSK3B protein affects the phosphorylation of EIF2B5 protein] (PMID 29883716)
- Chir 99021 inhibits the reaction [Dexamethasone results in increased expression of FBXO32 mRNA] (PMID 21832246)
- Chir 99021 inhibits the reaction [1-Methyl-4-phenylpyridinium promotes the reaction [GSK3B protein binds to TFEB protein]] (PMID 30165626)
- Chir 99021 promotes the reaction [GSK3B protein affects the expression of PPARGC1A protein] (PMID 29883716)
- [2-(2-chloro-4-iodophenylamino)-N-cyclopropylmethoxy-3,4-difluorobenzamide co-treated with SU 5402 co-treated with Chir 99021] results in decreased expression of HES5 mRNA (PMID 20865013)
- Chir 99021 inhibits the reaction [Lithium deficiency results in increased secretion of IL6 protein] (PMID 40770094)
- Chir 99021 inhibits the reaction [1-Methyl-4-phenylpyridinium results in decreased expression of LAMP1 protein] (PMID 30165626)
- Chir 99021 inhibits the reaction [1-Methyl-4-phenylpyridinium results in decreased expression of MAP1LC3A protein] (PMID 30165626)
- Chir 99021 inhibits the reaction [Lithium deficiency results in increased phosphorylation of MAPT protein] (PMID 40770094)
- [2-(2-chloro-4-iodophenylamino)-N-cyclopropylmethoxy-3,4-difluorobenzamide co-treated with SU 5402 co-treated with Chir 99021] results in decreased expression of NES mRNA (PMID 20865013)
- Chir 99021 inhibits the reaction [1-Methyl-4-phenylpyridinium results in increased expression of SQSTM1 protein] (PMID 30165626)
- [2-(2-chloro-4-iodophenylamino)-N-cyclopropylmethoxy-3,4-difluorobenzamide co-treated with SU 5402 co-treated with Chir 99021] results in decreased expression of SYP mRNA (PMID 20865013)
- Chir 99021 affects the reaction [1-Methyl-4-phenylpyridinium affects the localization of TFEB protein] (PMID 30165626)
- Chir 99021 inhibits the reaction [1-Methyl-4-phenylpyridinium promotes the reaction [YWHAQ protein binds to TFEB protein]] (PMID 30165626)
- Chir 99021 inhibits the reaction [Lithium deficiency results in increased secretion of TNF protein] (PMID 40770094)
- [2-(2-chloro-4-iodophenylamino)-N-cyclopropylmethoxy-3,4-difluorobenzamide co-treated with SU 5402 co-treated with Chir 99021] results in decreased expression of TUBB3 mRNA (PMID 20865013)

Effects on cell and tissue processes:
- Chir 99021 inhibits the reaction [1-Methyl-4-phenylpyridinium results in decreased autophagosome-lysosome fusion], in Neurons, Cell Line (PMID 30165626)
- Chir 99021 affects the reaction [CALR protein affects bone mineralization], in Embryo, Mammalian, Stem Cells (PMID 32220932)
- [Chir 99021 affects the reaction [CALR protein affects bone mineralization]] which affects the expression of BGLAP mRNA, in Embryo, Mammalian, Stem Cells (PMID 32220932)
- [Chir 99021 affects the reaction [CALR protein affects bone mineralization]] which affects the expression of RUNX2 mRNA, in Embryo, Mammalian, Stem Cells (PMID 32220932)
- [Chir 99021 affects the reaction [CALR protein affects bone mineralization]] which affects the expression of SP7 mRNA, in Embryo, Mammalian, Stem Cells (PMID 32220932)
- Chir 99021 results in increased bone mineralization, in Embryo, Mammalian, Stem Cells (PMID 32220932)
- Chir 99021 results in increased cellular respiration, in Myoblasts, Cell Line, Mitochondria (PMID 29883716)
- Chir 99021 affects the reaction [[CALR protein affects chondrocyte differentiation] which affects the expression of ACAN mRNA], in Embryo, Mammalian, Stem Cells (PMID 32220932)
- Chir 99021 affects the reaction [[CALR protein affects chondrocyte differentiation] which affects the expression of SOX9 mRNA], in Embryo, Mammalian, Stem Cells (PMID 32220932)
- Chir 99021 affects the reaction [[CALR protein affects chondrocyte differentiation] which affects the expression of SOX9 protein], in Embryo, Mammalian, Stem Cells (PMID 32220932)
- Chir 99021 affects the reaction [[DKK1 protein results in increased chondrocyte differentiation] which affects the localization of CTNNB1 protein], in Embryo, Mammalian, Stem Cells (PMID 32220932)
- Chir 99021 affects the reaction [[DKK1 protein results in increased chondrocyte differentiation] which affects the localization of SP7 protein], in Embryo, Mammalian, Stem Cells (PMID 32220932)
- Chir 99021 inhibits the reaction [Fluoxetine results in decreased embryonic morphogenesis], in Embryoid Bodies (PMID 29893963)
- Chir 99021 results in decreased fatty acid beta-oxidation, in Myoblasts, Cell Line (PMID 29883716)
- Chir 99021 results in increased mitochondrial DNA replication, in Myoblasts, Cell Line (PMID 29883716)
- Chir 99021 results in increased mitochondrial electron transport, NADH to ubiquinone, in Myoblasts, Cell Line (PMID 29883716)
- Chir 99021 results in increased mitochondrial electron transport, succinate to ubiquinone, in Myoblasts, Cell Line (PMID 29883716)
- Chir 99021 results in increased mitochondrial electron transport, ubiquinol to cytochrome c, in Myoblasts, Cell Line (PMID 29883716)
- Chir 99021 inhibits the reaction [1-Methyl-4-phenylpyridinium results in increased positive regulation of cell death], in Neurons, Cell Line (PMID 30165626)
